Level of organisation: Cellular
Cell type: eukaryotic cell
Component: process chromosome movement towards spindle pole (GO:0051305), object chromosome (GO:0005694), action abnormal
Upstream events: Disorganization, Meiotic Spindle; Deposition of Ionizing Energy; Increase, DNA damage; Increase, Cell cycle disruption
Downstream events: Altered, Chromosome number; Increase, Oocyte apoptosis; Decreased spermatogenesis; Increase, Pollen abnormal
Taxa (evidence): mouse (moderate)
Life stages: All life stages (moderate)
Sex: Mixed (moderate)

Name: Altered, Meiotic chromosome dynamics
Key event 752, AOP-Wiki

Part of:
- Chemical binding to tubulin in oocytes leading to aneuploid offspring (AOP 106, as key event)
- Deposition of ionizing energy leads to population decline via impaired meiosis (AOP 396, as key event)
- Deposition of ionising energy leads to population decline via pollen abnormal (AOP 435, as key event)

How it works:
The majority of work for this key event has been conducted in mouse oocytes in vitro. The key event is altered chromosome dynamics at metaphase/anaphase transition. Normal chromosome dynamics refers to the proper alignment and separation of the chromosomes at metaphase and anaphase, respectively. Altered chromosome dynamics refers to the incorrect separation of chromosomes involving an abnormal spindle and a defective cell cycle checkpoint [reviewed in Marchetti et al., 2016].
In oocytes, the meiotic cell division is characterized by unique features with respect to the mitotic process, including: (1) the process by which the meiotic spindle is formed; (2) chromosome organization in bivalents (homologous pairs) with sister kinetochores acting as a functional unit; (3) the role of homologous recombination to ensure proper biorientation and stability of the bivalent structure; (4) the direct entry of oocytes into the second meiotic division, following the first anaphase; and, (5) the lack of chromatin decondensation and formation of the nuclear membrane.

How it is measured or detected:
Altered chromosome dynamics at metaphase/anaphase is generally assessed by confocal microscopy or enhanced polarizing microscopy on fixed or live cells [Schatten et al., 1985; Shen et al., 2005; Eichenlaub-Ritter et al., 2007; Schuh and Ellenberg, 2007]. Antibodies against centromeric proteins and multicolour fluorescence in situ hybridization (FISH) are useful approaches to follow chromosome congression: for example, distances between kinetochores and spindle midzone are used to evaluate the dynamics of chromosome congression; interkinetochore distances may be measured to verify a correct biorientation [Shen et al. 2005; Eichenlaub-Ritter et al., 2007; Schuh and Ellenberg, 2007; McGuinness et al., 2009; Lane et al., 2012; Mogessie and Schuh, 2017]. A quantitative description of microtubule dynamics and chromosome movement has also been obtained by time-lapse movies of mitotic cells expressing green fluorescence protein (GFP)-conjugate-tubulin [He and Cimini, 2016; Silkworth et al., 2012].

Taxonomic applicability:
Studies are available reporting defects of chromosome congression after in vitro exposure of mouse oocytes to spindle poisons [Shen et al., 2005; Eichenlaub-Ritter et al., 2007, Hu et al., 2018]. These studies showed that even exposure to low doses of spindle poisons, such as nocodazole, induced significant spindle abnormalities that manifested as loss of spindle organization, reduced spindle length at both meiosis I and II and congressional failure among other [Shen et al., 2005; Eichenlaub-Ritter et al., 2007]. Studies on altered chromosome dynamics in human oocytes are scarce. Long-term confocal imaging of chromosome dynamics in 50 human oocytes, collected from women undergoing intracytoplasmic sperm injection showed tri-directional anaphase and other types of chromosomal misalignment in many of them [Haverfield et al., 2017].

References:
Eichenlaub-Ritter U, Winterscheidt U, Vogt E, Shen Y, Tinneberg HR, Sorensen R. 2007. 2-methoxyestradiol induces spindle aberrations, chromosome congression failure, and nondisjunction in mouse oocytes. Biol Reprod 76:784-793.
Haverfield J, Dean NL, Noel D, Remillard-Labrosse G, Paradis V, Kadoch IJ, FitzHarris G. 2017. Tri-directional anaphases as a novel chromosome segregation defect in human oocytes. Hum Reprod 32:1293-1303.
He B, Cimini D. 2016. Using photoactivable GFP to study microtubule dynamics and chromosome segregation. Methods Mol Biol 1413:15-31.
Hu L-L, Zhou X, Zhang H-L, Wu L-L, Tang L-S, Chen L-L, Duan JL. 2018. Exposure to podophyllotoxin inhibits oocyte meiosis by disturbing meiotic spindle formation. Sci Report 8:10145.
Lane SI, Yun Y, Jones KT. 2012. Timing of anaphase-promoting complex activation in mouse oocytes is predicted by microtubule-kinetochore attachment but not by bivalent alignment or tension. Development 139:1947-1955.
Marchetti F, Massarotti A, Yauk CL, Pacchierotti F, Russo A. 2016. The adverse outcome pathway (AOP) for chemical binding to tubulin in oocytes leading to aneuploid offspring. Environ Mol Mutagen 57:87-113.
McGuinness BE, Anger M, Kouznetsova A, Gil-Bernabe AM, Helmhart W, Kudo NR, Wuensche A, Taylor S, Hoog C, Novak B, Nasmyth K. 2009. Regulation of APC/C activity in oocytes by a Bub1-dependent spindle assembly checkpoint. Curr Biol 19:369-380.
Mogessie B, Schuh M. 2017. Actin protects mammalian eggs against chromosome segregation errors. Science 357, eaal1647.
Schuh M, Ellenberg J. 2007. Self-organization of MTOCs replaces centrosome function during acentrosomal spindle assembly in live mouse oocytes. Cell 130:484-498.
Shen Y, Betzendahl I, Sun F, Tinneberg HR, Eichenlaub-Ritter U. 2005. Non-invasive method to assess genotoxicity of nocodazole interfering with spindle formation in mammalian oocytes. Reprod Toxicol 19:459-471.
Silkworth WT, Nardi IK, Paul R, Mogilner A, Cimini D (2012) Timing of centrosome separation is important for accurate chromosome segregation. Mol Cell Biol 23:401-411.